Organism: Drosophila melanogaster

Steps in order:

Step 1: Cleavage
Reaction: proNotch {cleavage site} => Notch {form 1}
Takes place in: Golgi trans face
Catalyst: Furin
Where:
  Notch {form 1} = complex of NECD, NTM
  Furin: any of FURIN
PMID: 14973298, 12651094, 10221902, 12049766, 9244302, 15288257
Followed by: step 2

Step 2: Translocation
Reaction: Notch {form 1} [Golgi trans face] => Notch {form 1} [plasma membrane (integral to plasma membrane)]
PMID: 10221902, 14986688, 15288257

Participating genes (1): N
Homo sapiens genes: FURIN

These steps make up the pathway: Notch secretory pathway (Drosophila) ( Notch signaling pathway Diagram )
INOH (Pathway Commons 12) MI0019760

PMID: 15288257